Automatic matches of the figure's words to Homo sapiens gene names (unchecked): NPS, EGFR, CD4

Caption: Copper and cuproptosis in the tumor microenvironment. Copper exhibits a biphasic regulatory role in T cells. Moderate copper levels promote T cell activation, exemplified by copper oxide nanoparticles (CuO NPs). However, excessive copper inhibits the activation of both T and NK cells via the JAK/STAT and EGFR signaling pathways. Copper-based nanoparticles, nanovaccines, and elesclomol-Cu promote the polarization of tumor-associated macrophages (TAMs) toward the M1 phenotype, thereby activating T cells and inducing dendritic cell (DC) maturation. Copper boosts neutrophil function by increasing cell deformability and chemotaxis. Neutrophil membrane-coated nanoparticles induce cuproptosis and ferroptosis in tumors while evading immune detection. The copper chelator CuNG induces myeloid-derived suppressor cell (MDSC) apoptosis and shifts CD4+ T cells toward Th1 phenotypes, thus enhancing immune activation. Copper-based therapies multifacetedly impact DCs via antigen release, IL-8, and the cGAMP/cGAS-STING pathway to boost antitumor immunity
Paper: Tackling cuproptosis: from metabolic rewiring to therapeutic exploitation in cancer. Qian Hao, et al. Cell Mol Immunol. 2026 Jan 27;23(3). PMC12949048, F4
Pathway figure: Copper and cuproptosis in the tumor microenvironment
